Compound: Integerrine
KEGG compound C10007

## Properties
- Formula: C35H39N5O4
- Exact mass: 593.3002
- Mol weight: 593.71

## Cross-references
- CAS: 18397-13-2
- PubChem: 12193
- ChEBI: 5936
- KNApSAcK: C00002002
- J-GLOBAL: J16.043A
